L 709049
Homo sapiens, Comparative Toxicogenomics Database, MeSH C096429

L 709049 results in increased expression of protein:
- APAF1, BECN1 (PMID 28483490)

L 709049 results in decreased activity of protein:
- CASP1 (PMID 29960001)

L 709049 results in increased cleavage of protein:
- CASP3 (PMID 28483490)

Interactions in context:
- L 709049 inhibits the reaction [[[lipopolysaccharide, Escherichia coli O111 B4 co-treated with Adenosine Triphosphate] results in increased secretion of Biological Factors] which results in increased expression of ACTA2 mRNA] (PMID 32721574)
- L 709049 inhibits the reaction [[[lipopolysaccharide, Escherichia coli O111 B4 co-treated with Adenosine Triphosphate] results in increased secretion of Biological Factors] which results in increased expression of ACTA2 protein] (PMID 32721574)
- L 709049 inhibits the reaction [TGFB1 protein results in increased expression of ACTA2 mRNA] (PMID 32721574)
- L 709049 inhibits the reaction [TGFB1 protein results in increased expression of ACTA2 protein] (PMID 32721574)
- L 709049 promotes the reaction [Iron Compounds results in increased expression of APAF1 protein] (PMID 28483490)
- L 709049 analog inhibits the reaction [Glucose results in increased expression of CASP1 protein] (PMID 23647015)
- L 709049 inhibits the reaction [tetrachlorobenzoquinone results in increased secretion of CASP1 protein modified form] (PMID 26901245)
- L 709049 inhibits the reaction [[[lipopolysaccharide, Escherichia coli O111 B4 co-treated with Adenosine Triphosphate] results in increased secretion of Biological Factors] which results in increased expression of COL1A1 mRNA] (PMID 32721574)
- L 709049 inhibits the reaction [[[lipopolysaccharide, Escherichia coli O111 B4 co-treated with Adenosine Triphosphate] results in increased secretion of Biological Factors] which results in increased expression of COL1A1 protein] (PMID 32721574)
- L 709049 inhibits the reaction [TGFB1 protein results in increased expression of COL1A1 mRNA] (PMID 32721574)
- L 709049 inhibits the reaction [TGFB1 protein results in increased expression of COL1A1 protein] (PMID 32721574)
- L 709049 inhibits the reaction [tetrachlorobenzoquinone results in increased expression of ICAM1 protein] (PMID 26901245)
- L 709049 inhibits the reaction [[lipopolysaccharide, Escherichia coli O111 B4 co-treated with Adenosine Triphosphate] results in increased secretion of IL1B protein] (PMID 32721574)
- L 709049 inhibits the reaction [tetrachlorobenzoquinone results in increased expression of IL1B protein] (PMID 26901245)
- L 709049 inhibits the reaction [tetrachlorobenzoquinone results in increased secretion of IL1B protein modified form] (PMID 26901245)
- L 709049 inhibits the reaction [mono-(2-ethylhexyl)phthalate results in increased secretion of LDHA protein] (PMID 33159713)
- L 709049 inhibits the reaction [Iron Compounds results in increased expression of MAPK1 protein modified form] (PMID 28483490)
- L 709049 inhibits the reaction [Iron Compounds results in increased expression of MAPK3 protein modified form] (PMID 28483490)
- L 709049 inhibits the reaction [tetrachlorobenzoquinone results in increased expression of SELE protein] (PMID 26901245)
- L 709049 analog inhibits the reaction [Glucose results in increased expression of SREBF1 protein] (PMID 23647015)
- L 709049 analog inhibits the reaction [Glucose results in increased expression of SREBF2 protein] (PMID 23647015)
- L 709049 inhibits the reaction [tetrachlorobenzoquinone results in increased expression of VCAM1 protein] (PMID 26901245)

Effects on cell and tissue processes:
- L 709049 promotes the reaction [Iron Compounds results in increased activation of protein kinase B activity], in Cornea, Epithelial Cells, Cell Line (PMID 28483490)
- L 709049 inhibits the reaction [CASP1 protein results in increased apoptotic process], in Hepatocytes, Cell Nucleus (PMID 10903723)
- L 709049 inhibits the reaction [Staurosporine results in increased apoptotic process], in Gingiva, Fibroblasts, Cells, Cultured (PMID 16927020)
- L 709049 inhibits the reaction [TGFB1 protein results in increased positive regulation of cytosolic calcium ion concentration], in Hepatic Stellate Cells, Cell Line (PMID 32721574)
- L 709049 promotes the reaction [Iron Compounds results in increased protein lipidation involved in autophagosome assembly], in Cornea, Epithelial Cells, Cell Line (PMID 28483490)
- L 709049 results in increased protein lipidation involved in autophagosome assembly, in Cornea, Epithelial Cells, Cell Line (PMID 28483490)
